Bile acid regulation
Bile acid-independent protection against Clostridioides difficile infection. Andrea Martinez Aguirre, et al. PLoS Pathog. 2021 Oct;17(10):e1010015. PMC8555850, F1

A) Bile acids are synthesized in the liver and secreted into the GI at a concentration of nearly 10 mM. During GI transit, approximately 90% is actively reabsorbed and recycled into the liver to be used in new rounds of digestion. During this recycling, bile acids signal through FXR, FGF19/15 and FGFR4 to regulate the rate limiting step of bile acid synthesis, CYP7A1. B) Bile acids are synthesized in two pathways. In the alternative pathway, only CDCA (chenodeoxycholate) derivatives (in humans) and CDCA / MCA (muricholate) derivatives (in mice) are made. In the classical pathway, both CDCA and CA (cholate) derivatives are formed. CA synthesis is dependent on CYP8B1 and the absence of CYP8B1 leads to only CDCA (and MCA) formation.

Automatic matches of the figure's words to Homo sapiens gene names (unchecked): CYP7A1, CYP8B1, FGFR4, HSD3B7, GCA, FGF19, CYP27A1, CYP7B1
